thiamine pyrophosphate biosynthesis IV (eukaryotes)

Organism: Arabidopsis thaliana
Source: AraCyc PMN 17

Identifier: PWY-6908
Pathway class: Thiamine Diphosphate Biosynthesis
Part of: superpathway of thiamine pyrophosphate biosynthesis III (eukaryotes)
Linked pathways: 4-methyl-5-(2-phosphooxyethyl)thiazole -> thiazole component of thiamine pyrophosphate biosynthesis III; 4-amino-2-methyl-5-(diphosphooxymethyl)pyrimidine -> 4-amino-2-methyl-5-diphosphomethylpyrimidine biosynthesis I
References: PMID 17611796, 15326535, 19888457, 16666289

Summary:
Supporting evidence for this pathway in Arabidopsis thaliana col: This pathway is on the list of Common Viridiplantae Pathways (CVP) generated for the COMET project, which includes pathways that are thought to be present in all or most Viridiplantae species including algae. All UPP pathways are automatically imported into databases regardless of Pathologic predictions. Summary from MetaCyc: General Background Thiamine diphosphate, also known as vitamin B1, is known to play a fundamental role in energy metabolism. It is an essential cofactor for a variety of enzymes such as EC 2.2.1.1, EC 1.2.4.1, EC 4.1.1.1, and EC 1.2.4.2 [PMID 15326535]. Its discovery followed from the original early research on the anti-beriberi factor found in rice bran. Beriberi, a neurological disease, was particularly prevalent in Asia, where the refining of rice resulted in the removal of the thiamine-containing husk. Thiamine is synthesized de novo by microorganisms, plants and some lower eukaryotes (e.g. Plasmodium), but not by higher eukaryotes, which must obtain it through their diet. About This Pathway This pathway describes the last part of the eukaryotic thiamine biosynthesis pathway - the coupling of the two moieties of thiamine, the thiazole and the pyrimidine, forming thiamine phosphate, and its phosphorylation to the biologically active form, thiamine pyrophosphate. While most bacteria achieve this phosphorylation in a single step, catalyzed by EC 2.7.4.16 (G6234) (see for example thiamine diphosphate biosynthesis II (Bacillus)), eukaryotes lack that enzyme and instead utilize a pathway where thiamine phosphate is first dephosphorylated to thiamine, which is then diphosphorylated to thiamine pyrophosphate (see superpathway of thiamine pyrophosphate biosynthesis III (eukaryotes)) [PMID 19888457]. In Arabidopsis thaliana the first step of the pathway is catalyzed by the TH1 gene product, a multifunctional, chloroplast-localized protein capable of catalyzing several sequential steps in thiamine (vitamin B1) biosynthesis [PMID 17174261, 16666289]. The next step iscatalyzed by EC 3.1.3.100. Despite earlier work that associated a different protein with this activity [PMID 16666289], it is now accepted that the enzyme is encoded in Arabidopsis thaliana by the AT5G32470.1 gene [PMID 26537753, 27677881]. The last activity of the pathway, EC 2.7.6.2, is catalyzed in Arabidopsis by two similar cytosolic proteins, TPK1 and TPK2 [PMID 17611796]. The subcellular compartmentalization of thiamine biosynthesis is a subject of on-going investigation. While the Arabidopsis proteins TH1, ThiC, and TH1, which catalyze the early parts of the pathway, all localize to the chloroplasts [PMID 18048325, 18332905, 17174261, 11575719], the downstream TPK1 and TPK2 enzymes are both cytosolic in Arabidopsis [PMID 17611796], suggesting that intermediates in the vitamin B1 biosynthesis pathway may need to be transported out of organelles for TPP synthesis to be completed.

Reactions in order:
1. 4-methyl-5-(2-phosphooxyethyl)thiazole + 4-amino-2-methyl-5-(diphosphooxymethyl)pyrimidine + H+ => thiamine phosphate + pyrophosphate (EC 2.5.1.3; THI-P-SYN-RXN)
   enzyme: thiamin monophosphate pyrophosphorylase, encoded by TH1 (AT1G22940); located in chloroplast; evidence: PMID 17174261, 15326535, 9700068, 10382260, 16826377, 16666289, 17696876. Note: The TH1 gene encodes a multifunctional, chloroplast-localized protein capable of catalyzing several sequential steps in thiamine (vitamin B1) biosynthesis [PMID 17174261]. First, it leads to the production of 4-amino-2-methyl-5-(diphosphooxymethyl)pyrimidine (HMP-PP) the pyrimidine heterocyclic subunit of thiamine. Then it catalyzes the condensation of HMP-PP and 4-methyl-5-(2-phosphooxyethyl)thiazole (HET-P) to form thiamine phosphate (TMP) [PMID 17174261, 16666289]. TH1 can also phosphorylate 4-amino-2-methyl-5-pyrimidinemethanol (HMP), to generate HMP-P [PMID 17174261], but the biological relevance of this reaction remains unknown because the THIC enzyme can produce HMP-P directly from the 5-amino-1-(5-phospho-β-D-ribosyl)imidazole (AIR) precursor [PMID 15326535]. th1 mutants are thiamine auxotrophs that remain incapable of producing TMP even when supplied with exogenous HMP-PP or HET-P [PMID 16666289, 17174261]. Because vitamin B1 is a required cofactor for many enzymes involved in primary metabolism, TH1, a single copy enzyme, is essential for viability. TH1 in Arabidopsis and other plants [PMID 9700068] differs from related biosynthetic enzymes in E.coli and yeast. Three different proteins provide the comparable kinase (PdxK, ThiD) and pyrophosphorylase (ThiE) activities in E.coli (rev. in [PMID 10382260]). Meanwhile, S. cerevisiae has a bifunctional enzyme, but, instead of combining an N-terminal HMP-P kinase and with a C-terminal TMPPase activity like TH1 [PMID 9700068], the yeast enzyme (Thi6) brings together an N-terminal TMPPase activity with a C-terminal HET kinase activity (rev in [PMID 16826377]). TMPPase activity was first associated with a ~100 kD peak isolated purified from Arabidopsis extracts using gel filtration [PMID 16666289], but the predicted molecular weight of the TH1 monomer is ~56 kD. Studies on the Zea mays homolog thi3 suggest that it may exist as a dimer [PMID 17696876]. Further experiments will be needed to determine whether TH1 is enzymatically active as a monomer or part of a complex.
   enzyme: thiamine phosphate synthase, encoded by AT1G21065
2. thiamine phosphate + H2O => thiamine + phosphate (EC 3.1.3.100; RXNQT-4191)
   enzyme: thiamine phosphate phosphatase, encoded by AT1G67440
   enzyme: thiamine monophosphate phosphatase, encoded by AT4G29530. Note: TMP phosphatase activity has been detected in partially purified Arabidopsis extracts. Gel filtration fractionation indicates that the protein associated with this activity has a low molecular weight (~10 kD) [PMID 16666289].
3. thiamine + ATP => H+ + thiamine pyrophosphate + AMP (EC 2.7.6.2; THIAMIN-PYROPHOSPHOKINASE-RXN)
   enzyme: thiamin pyrophosphokinase, encoded by TPK1 (AT1G02880); located in cytosol. Note: TPK1 is a cytosolic protein capable converting thiamine to TPP, the active form of vitamin B1 [PMID 17611796]. A close homolog, TPK2 (see thiamine pyrophosphokinase 2), performs a redundant function in Arabidopsis. Knocking out either one of these enzymes individually does not affect plant growth and development. But, plants that lack both TPK1 and TPK2 are thiamin auxotrophs that have a seedling lethal phenotype on unsupplemented media [PMID 17611796]. TPK1 and TPK2 are both active in the pH range of 6-8, with optimal activity at pH 7. TPK1 (45 ° C) has a higher optimal temperature than TPK2 (37 ° C), and TPK1 can also withstand higher temperatures than TPK2, which completely loses activity by 50 ° C. TPK1 (Km = 0.96 μm) has a slightly higher affinity for free thiamine than TPK2 (Km = 1.28 μm), but a slightly lower Vmax (8.4 vs. 9.6 pmol/sec). Neither enzyme has thiamine kinase activity, since they do not form thiamine phosphate in the presence of thiamine. They also do not phosphorylate TMP confirming that thiamine is their preferred substrate and that they add a diphosphate to it [PMID 17611796]. TPK1 and TPK2 show relatively similar mRNA expression patterns, with the highest level of expression in leaves. But, TPK1 is expressed at a notably higher level than TPK2 in the roots [PMID 17611796].
   enzyme: thiamin pyrophosphokinase, encoded by TPK2 (AT2G44750); located in cytosol. Note: TPK2 is a cytosolic protein capable converting thiamine to TPP, the active form of vitamin B1 [PMID 17611796]. A close homolog, TPK1 (see thiamine pyrophosphokinase 1), performs a redundant function in Arabidopsis. Knocking out either one of these enzymes individually does not affect plant growth and development. But, plants that lack both TPK1 and TPK2 are thiamin auxotrophs that have a seedling lethal phenotype on unsupplemented media [PMID 17611796]. TPK1 and TPK2 are both active in the pH range of 6-8, with optimal activity at pH 7. TPK1 (45 ° C) has a higher optimal temperature than TPK2 (37 ° C), and TPK1 can also withstand higher temperatures than TPK2, which completely loses activity by 50 ° C. TPK1 (Km = 0.96 μm) has a slightly higher affinity for free thiamine than TPK2 (Km = 1.28 μm), but a slightly lower Vmax (8.4 vs. 9.6 pmol/sec). Neither enzyme has thiamine kinase activity, since they do not form thiamine phosphate in the presence of thiamine. They also do not phosphorylate TMP confirming that thiamine is their preferred substrate and that they add a diphosphate to it [PMID 17611796]. TPK1 and TPK2 show relatively similar mRNA expression patterns, with the highest level of expression in leaves. But, TPK1 is expressed at a notably higher level than TPK2 in the roots [PMID 17611796].
   enzyme: thiamine diphosphokinase, encoded by AT5G19470, AT5G19460

Genes (8): TH1, AT1G21065, emb1688, AT4G29530, TPK1, TPK2, NUDT24, NUDT20
